Protein: Ifitm3 (interferon induced transmembrane protein 3)
Species: Mus musculus
Database: PhosphoSitePlus regulatory sites
Protein type: Cell surface; Membrane protein, integral
UniProt: Q9CQW9

Modified sites with a known effect (1):
- Y20 phosphorylation: SGGQPPNyERIKEEY | function: ubiquitination; intracellular localization | process: carcinogenesis, induced; cell growth, induced; signaling pathway regulation; endocytosis, inhibited | note: induces PI3K-signaling; ubiquitination, decreased | PMID 24627473; 33149299
